5-methyldeoxycytidine monophosphate
Homo sapiens, Comparative Toxicogenomics Database, MeSH C113700

Effects on cell and tissue processes:
- [sodium arsenite results in increased hypomethylation of CpG island] which results in decreased abundance of 5-methyldeoxycytidine monophosphate, in Hep G2 Cells (PMID 37894918)
